venetoclax
Homo sapiens, Comparative Toxicogenomics Database, MeSH C579720

Venetoclax results in decreased expression of protein:
- BCL2, FLT3, MCL1 (PMID 37754227)
- BCL2L1 (PMID 30647404)

Venetoclax affects the folding of protein:
- BAK1, BAX (PMID 30647404)

Venetoclax results in increased cleavage of protein:
- CASP3, PARP1 (PMID 34861246)

Venetoclax results in increased expression of protein:
- MCL1, PMAIP1 (PMID 30647404)

Venetoclax binds to protein:
- ABCG2 (PMID 33954893)

Venetoclax results in decreased activity of protein:
- BCL2 (PMID 26214592)

Interactions in context:
- venetoclax inhibits the reaction [Daunorubicin results in increased expression of ABCB1 protein] (PMID 34963561)
- [venetoclax inhibits the reaction [Daunorubicin results in increased expression of ABCB1 protein]] which results in decreased export of Daunorubicin (PMID 34963561)
- 2-(4-chlorophenoxy)-N-(4-(2-(4-chlorophenoxy)acetamido)cyclohexyl)acetamide inhibits the reaction [BBC3 protein affects the susceptibility to venetoclax] (PMID 37956312)
- BBC3 protein affects the susceptibility to venetoclax (PMID 37956312)
- BBC3 protein affects the susceptibility to [venetoclax co-treated with pitavastatin] (PMID 37956312)
- [9H-purine-9-propanamine, 6-amino-8-((6-iodo-1,3-benzodioxol-5-yl)thio)-N-(1-methylethyl)- co-treated with venetoclax] results in decreased expression of BCL2 protein (PMID 37754227)
- [mivebresib co-treated with venetoclax] results in decreased expression of BCL2 protein (PMID 30647404)
- [mivebresib co-treated with venetoclax] results in decreased expression of BCL2L1 protein (PMID 30647404)
- [sepantronium co-treated with venetoclax] results in decreased expression of BIRC5 protein (PMID 31837377)
- 4-(4-fluorophenyl)-2-(4-hydroxyphenyl)-5-(4-pyridyl)imidazole inhibits the reaction [[WEHI-539 co-treated with venetoclax co-treated with hydroquinone] results in decreased expression of BTRC protein] (PMID 35561756)
- 4-(4-fluorophenyl)-2-(4-hydroxyphenyl)-5-(4-pyridyl)imidazole inhibits the reaction [[WEHI-539 co-treated with venetoclax] results in decreased expression of BTRC protein] (PMID 35561756)
- BTRC protein affects the reaction [[WEHI-539 co-treated with venetoclax co-treated with hydroquinone] results in increased expression of PMAIP1 protein] (PMID 35561756)
- BTRC protein affects the reaction [[WEHI-539 co-treated with venetoclax co-treated with hydroquinone] results in increased expression of SP1 protein] (PMID 35561756)
- BTRC protein affects the reaction [[WEHI-539 co-treated with venetoclax] results in increased expression of PMAIP1 protein] (PMID 35561756)
- BTRC protein affects the reaction [[WEHI-539 co-treated with venetoclax] results in increased expression of SP1 protein] (PMID 35561756)
- Chloroquine inhibits the reaction [[WEHI-539 co-treated with venetoclax co-treated with hydroquinone] results in decreased expression of BTRC mRNA] (PMID 35561756)
- Chloroquine inhibits the reaction [[WEHI-539 co-treated with venetoclax] results in decreased expression of BTRC mRNA] (PMID 35561756)
- Chloroquine inhibits the reaction [[WEHI-539 co-treated with venetoclax] results in decreased expression of BTRC protein] (PMID 35561756)
- Dactinomycin promotes the reaction [[WEHI-539 co-treated with venetoclax co-treated with hydroquinone] results in decreased expression of BTRC mRNA] (PMID 35561756)
- Dactinomycin promotes the reaction [[WEHI-539 co-treated with venetoclax] results in decreased expression of BTRC mRNA] (PMID 35561756)
- [WEHI-539 co-treated with venetoclax co-treated with hydroquinone] results in decreased expression of BTRC mRNA (PMID 35561756)
- [WEHI-539 co-treated with venetoclax co-treated with hydroquinone] results in decreased expression of BTRC protein (PMID 35561756)
- [WEHI-539 co-treated with venetoclax] results in decreased expression of BTRC mRNA (PMID 35561756)
- [WEHI-539 co-treated with venetoclax] results in decreased expression of BTRC protein (PMID 35561756)
- [venetoclax co-treated with sepantronium] results in increased cleavage of CASP3 protein (PMID 31837377)
- venetoclax inhibits the reaction [Arsenic Trioxide results in increased cleavage of CASP3 protein] (PMID 34303041)
- venetoclax promotes the reaction [ZCL-082 results in increased cleavage of CASP3 protein] (PMID 34861246)
- ZCL-082 promotes the reaction [venetoclax results in increased cleavage of CASP3 protein] (PMID 34861246)
- [venetoclax co-treated with sepantronium] results in increased cleavage of CASP9 protein (PMID 31837377)
- [mivebresib co-treated with venetoclax] results in decreased expression of CDK6 protein (PMID 30647404)
- [9H-purine-9-propanamine, 6-amino-8-((6-iodo-1,3-benzodioxol-5-yl)thio)-N-(1-methylethyl)- co-treated with venetoclax] results in decreased expression of FLT3 protein (PMID 37754227)
- 9H-purine-9-propanamine, 6-amino-8-((6-iodo-1,3-benzodioxol-5-yl)thio)-N-(1-methylethyl)- promotes the reaction [venetoclax results in decreased expression of FLT3 protein] (PMID 37754227)
- [venetoclax co-treated with WEHI-539 co-treated with hydroquinone] results in decreased phosphorylation of MAPK1 protein (PMID 35561756)
- [venetoclax co-treated with WEHI-539] results in decreased phosphorylation of MAPK1 protein (PMID 35561756)
- [venetoclax co-treated with WEHI-539 co-treated with hydroquinone] results in decreased phosphorylation of MAPK3 protein (PMID 35561756)
- [venetoclax co-treated with WEHI-539] results in decreased phosphorylation of MAPK3 protein (PMID 35561756)
- 4-(4-fluorophenyl)-2-(4-hydroxyphenyl)-5-(4-pyridyl)imidazole inhibits the reaction [[WEHI-539 co-treated with venetoclax co-treated with hydroquinone] results in decreased expression of MCL1 protein] (PMID 35561756)
- benzyloxycarbonylleucyl-leucyl-leucine aldehyde inhibits the reaction [[WEHI-539 co-treated with venetoclax] results in decreased expression of MCL1 protein] (PMID 35561756)
- Cycloheximide promotes the reaction [[WEHI-539 co-treated with venetoclax] results in decreased expression of MCL1 protein] (PMID 35561756)
- [mivebresib co-treated with venetoclax] results in decreased expression of MCL1 protein (PMID 30647404)
- PMAIP1 protein affects the reaction [[WEHI-539 co-treated with venetoclax co-treated with hydroquinone] results in decreased expression of MCL1 protein] (PMID 35561756)
- PMAIP1 protein affects the reaction [[WEHI-539 co-treated with venetoclax] results in decreased expression of MCL1 protein] (PMID 35561756)
- [sepantronium co-treated with venetoclax] results in decreased expression of MCL1 protein (PMID 31837377)
- SP1 protein affects the reaction [[WEHI-539 co-treated with venetoclax co-treated with hydroquinone] results in decreased expression of MCL1 protein] (PMID 35561756)
- SP1 protein affects the reaction [[WEHI-539 co-treated with venetoclax] results in decreased expression of MCL1 protein] (PMID 35561756)
- [WEHI-539 co-treated with venetoclax co-treated with hydroquinone] results in decreased expression of MCL1 protein (PMID 35561756)
- [WEHI-539 co-treated with venetoclax] results in decreased expression of MCL1 protein (PMID 35561756)
- Chloroquine inhibits the reaction [[WEHI-539 co-treated with venetoclax] results in decreased expression of MCP1 protein] (PMID 35561756)
- [mivebresib co-treated with venetoclax] results in decreased expression of MYC protein (PMID 30647404)
- [venetoclax co-treated with WEHI-539 co-treated with hydroquinone] results in increased expression of NOX4 mRNA (PMID 35561756)
- [venetoclax co-treated with WEHI-539 co-treated with hydroquinone] results in increased expression of NOX4 protein (PMID 35561756)
- [venetoclax co-treated with WEHI-539] results in increased expression of NOX4 mRNA (PMID 35561756)
- [venetoclax co-treated with WEHI-539] results in increased expression of NOX4 protein (PMID 35561756)
- [mivebresib co-treated with venetoclax] results in increased cleavage of PARP1 protein (PMID 30647404)
- [venetoclax co-treated with sepantronium] results in increased cleavage of PARP1 protein (PMID 31837377)
- venetoclax promotes the reaction [ZCL-082 results in increased cleavage of PARP1 protein] (PMID 34861246)
- ZCL-082 promotes the reaction [venetoclax results in increased cleavage of PARP1 protein] (PMID 34861246)
- 4-(4-fluorophenyl)-2-(4-hydroxyphenyl)-5-(4-pyridyl)imidazole inhibits the reaction [[WEHI-539 co-treated with venetoclax co-treated with hydroquinone] results in increased expression of PMAIP1 protein] (PMID 35561756)
- 4-(4-fluorophenyl)-2-(4-hydroxyphenyl)-5-(4-pyridyl)imidazole inhibits the reaction [[WEHI-539 co-treated with venetoclax] results in increased expression of PMAIP1 protein] (PMID 35561756)
- Chloroquine inhibits the reaction [[WEHI-539 co-treated with venetoclax] results in increased expression of PMAIP1 protein] (PMID 35561756)
- mithramycin A inhibits the reaction [[WEHI-539 co-treated with venetoclax co-treated with hydroquinone] results in increased expression of PMAIP1 mRNA] (PMID 35561756)
- mithramycin A inhibits the reaction [[WEHI-539 co-treated with venetoclax co-treated with hydroquinone] results in increased expression of PMAIP1 protein] (PMID 35561756)
- mithramycin A inhibits the reaction [[WEHI-539 co-treated with venetoclax] results in increased expression of PMAIP1 mRNA] (PMID 35561756)
- mithramycin A inhibits the reaction [[WEHI-539 co-treated with venetoclax] results in increased expression of PMAIP1 protein] (PMID 35561756)
- PMAIP1 protein affects the susceptibility to venetoclax (PMID 37956312)
- SP1 protein affects the reaction [[WEHI-539 co-treated with venetoclax co-treated with hydroquinone] results in increased expression of PMAIP1 protein] (PMID 35561756)
- SP1 protein affects the reaction [[WEHI-539 co-treated with venetoclax] results in increased expression of PMAIP1 protein] (PMID 35561756)
- [WEHI-539 co-treated with venetoclax co-treated with hydroquinone] results in increased expression of PMAIP1 mRNA (PMID 35561756)
- [WEHI-539 co-treated with venetoclax co-treated with hydroquinone] results in increased expression of PMAIP1 protein (PMID 35561756)
- [WEHI-539 co-treated with venetoclax] results in increased expression of PMAIP1 mRNA (PMID 35561756)
- [WEHI-539 co-treated with venetoclax] results in increased expression of PMAIP1 protein (PMID 35561756)
- 4-(4-fluorophenyl)-2-(4-hydroxyphenyl)-5-(4-pyridyl)imidazole inhibits the reaction [[WEHI-539 co-treated with venetoclax co-treated with hydroquinone] results in increased expression of SP1 protein] (PMID 35561756)
- 4-(4-fluorophenyl)-2-(4-hydroxyphenyl)-5-(4-pyridyl)imidazole inhibits the reaction [[WEHI-539 co-treated with venetoclax] results in decreased expression of SP1 protein] (PMID 35561756)
- 4-(4-fluorophenyl)-2-(4-hydroxyphenyl)-5-(4-pyridyl)imidazole inhibits the reaction [[WEHI-539 co-treated with venetoclax] results in increased expression of SP1 protein] (PMID 35561756)
- Chloroquine inhibits the reaction [[WEHI-539 co-treated with venetoclax] results in increased expression of SP1 protein] (PMID 35561756)
- [WEHI-539 co-treated with venetoclax co-treated with hydroquinone] results in increased expression of SP1 protein (PMID 35561756)
- [WEHI-539 co-treated with venetoclax] results in increased expression of and results in increased stability of SP1 protein (PMID 35561756)
- 4-(4-fluorophenyl)-2-(4-hydroxyphenyl)-5-(4-pyridyl)imidazole inhibits the reaction [[venetoclax co-treated with WEHI-539 co-treated with hydroquinone] results in decreased expression of SQSTM1 protein] (PMID 35561756)
- 4-(4-fluorophenyl)-2-(4-hydroxyphenyl)-5-(4-pyridyl)imidazole inhibits the reaction [[venetoclax co-treated with WEHI-539] results in decreased expression of SQSTM1 protein] (PMID 35561756)
- Chloroquine inhibits the reaction [[venetoclax co-treated with WEHI-539] results in decreased expression of SQSTM1 protein] (PMID 35561756)
- [venetoclax co-treated with WEHI-539 co-treated with hydroquinone] results in decreased expression of SQSTM1 protein (PMID 35561756)
- [venetoclax co-treated with WEHI-539] results in decreased expression of SQSTM1 protein (PMID 35561756)

Effects on cell and tissue processes:
- A-1210477 promotes the reaction [venetoclax results in increased apoptotic process], in Blood, Cell Line, Tumor (PMID 30647404)
- mivebresib promotes the reaction [venetoclax results in increased apoptotic process], in Blood, Cell Line, Tumor (PMID 30647404)
- sepantronium promotes the reaction [venetoclax results in increased apoptotic process], in K562 Cells (PMID 31837377)
- venetoclax promotes the reaction [9H-purine-9-propanamine, 6-amino-8-((6-iodo-1,3-benzodioxol-5-yl)thio)-N-(1-methylethyl)- results in increased apoptotic process], in Blood, Cell Line, Tumor (PMID 37754227)
- venetoclax promotes the reaction [[BRAF protein mutant form results in increased susceptibility to Vemurafenib] which results in increased apoptotic process], in Skin, Cell Line, Tumor (PMID 27689874)
- venetoclax promotes the reaction [Daunorubicin results in increased apoptotic process], in K562 Cells (PMID 34963561)
- venetoclax promotes the reaction [(+)-JQ1 compound results in increased apoptotic process], in Lymphocytes, Cell Line, Tumor (PMID 26254443)
- venetoclax promotes the reaction [(+)-JQ1 compound results in increased apoptotic process], in Lymphocytes, Tumor Cells, Cultured (PMID 26254443)
- venetoclax promotes the reaction [mivebresib results in increased apoptotic process], in Blood, Cell Line, Tumor (PMID 30647404)
- venetoclax promotes the reaction [sepantronium results in increased apoptotic process], in K562 Cells (PMID 31837377)
- venetoclax promotes the reaction [ZCL-082 results in increased apoptotic process], in Lymphocytes, Cell Line, Tumor (PMID 34861246)
- venetoclax results in increased apoptotic process, in K562 Cells (PMID 31837377)
- venetoclax results in increased apoptotic process, in Lymphocytes, Cell Line, Tumor (PMID 34861246)
- venetoclax results in increased apoptotic process, in Blood, Cell Line, Tumor (PMID 30647404)
- [WEHI-539 co-treated with venetoclax co-treated with hydroquinone] results in increased apoptotic process, in U937 Cells (PMID 35561756)
- [WEHI-539 co-treated with venetoclax] results in increased apoptotic process, in U937 Cells (PMID 35561756)
- ZCL-082 promotes the reaction [venetoclax results in increased apoptotic process], in Lymphocytes, Cell Line, Tumor (PMID 34861246)
- Chloroquine promotes the reaction [[[venetoclax co-treated with WEHI-539] results in increased autophagy] which results in increased autophagosome], in U937 Cells (PMID 35561756)
- [[venetoclax co-treated with WEHI-539] results in increased autophagy] which results in increased autophagosome, in U937 Cells (PMID 35561756)
- [venetoclax co-treated with WEHI-539] results in increased autophagy, in U937 Cells (PMID 35561756)
- Bortezomib promotes the reaction [venetoclax results in increased cell death], in Blood, Cell Line, Tumor (PMID 25373508)
- Cytarabine promotes the reaction [venetoclax results in increased cell death], in Blood, Cell Line, Tumor (PMID 25373508)
- Doxorubicin promotes the reaction [venetoclax results in increased cell death], in Blood, Cell Line, Tumor (PMID 25373508)
- (+)-JQ1 compound promotes the reaction [venetoclax results in increased cell death], in Blood, Cell Line, Tumor (PMID 25373508)
- sepantronium promotes the reaction [venetoclax results in increased cell death], in Blood, Cell Line, Tumor (PMID 25373508)
- [venetoclax co-treated with mivebresib] results in increased cell death, in Blood, Cell Line, Tumor (PMID 30647404)
- venetoclax results in increased cell death, in Blood, Cell Line, Tumor (PMID 25373508, 30647404)
- venetoclax results in increased cell death, in Blood, Tumor Cells, Cultured (PMID 25373508)
- venetoclax results in decreased cell population proliferation, in Lymphoid Tissue, Cell Line, Tumor (PMID 39531065)
- 2-(4-chlorophenoxy)-N-(4-(2-(4-chlorophenoxy)acetamido)cyclohexyl)acetamide inhibits the reaction [[venetoclax co-treated with pitavastatin] results in decreased cellular metabolic process], in Plasma Cells, Cell Line, Tumor (PMID 37956312)
- 4-(4-fluorophenyl)-2-(4-hydroxyphenyl)-5-(4-pyridyl)imidazole inhibits the reaction [WEHI-539 inhibits the reaction [hydroquinone inhibits the reaction [venetoclax results in decreased cellular metabolic process]]], in U937 Cells (PMID 35561756)
- 4-(4-fluorophenyl)-2-(4-hydroxyphenyl)-5-(4-pyridyl)imidazole inhibits the reaction [WEHI-539 promotes the reaction [venetoclax results in decreased cellular metabolic process]], in U937 Cells (PMID 35561756)
- A-1210477 inhibits the reaction [hydroquinone inhibits the reaction [venetoclax results in decreased cellular metabolic process]], in U937 Cells (PMID 35561756)
- A-1210477 promotes the reaction [venetoclax results in decreased cellular metabolic process], in Erythroid Precursor Cells, Tumor Cells, Cultured (PMID 30647404)
- benzoylcarbonyl-aspartyl-glutamyl-valyl-aspartyl-fluoromethyl ketone inhibits the reaction [sepantronium promotes the reaction [venetoclax results in decreased cellular metabolic process]], in K562 Cells (PMID 31837377)
- benzoylcarbonyl-aspartyl-glutamyl-valyl-aspartyl-fluoromethyl ketone inhibits the reaction [venetoclax promotes the reaction [sepantronium results in decreased cellular metabolic process]], in K562 Cells (PMID 31837377)
- benzyloxycarbonylvalyl-alanyl-aspartyl fluoromethyl ketone inhibits the reaction [sepantronium promotes the reaction [venetoclax results in decreased cellular metabolic process]], in K562 Cells (PMID 31837377)
- benzyloxycarbonylvalyl-alanyl-aspartyl fluoromethyl ketone inhibits the reaction [venetoclax promotes the reaction [sepantronium results in decreased cellular metabolic process]], in K562 Cells (PMID 31837377)
- BIRC5 protein inhibits the reaction [sepantronium promotes the reaction [venetoclax results in decreased cellular metabolic process]], in K562 Cells (PMID 31837377)
- BIRC5 protein inhibits the reaction [venetoclax promotes the reaction [sepantronium results in decreased cellular metabolic process]], in K562 Cells (PMID 31837377)
- Chloroquine inhibits the reaction [WEHI-539 inhibits the reaction [hydroquinone inhibits the reaction [venetoclax results in decreased cellular metabolic process]]], in U937 Cells (PMID 35561756)
- Chloroquine inhibits the reaction [WEHI-539 promotes the reaction [venetoclax results in decreased cellular metabolic process]], in U937 Cells (PMID 35561756)
- Dexamethasone promotes the reaction [[venetoclax results in increased susceptibility to pitavastatin] which results in decreased cellular metabolic process], in Plasma Cells, Cell Line, Tumor (PMID 37956312)
- Dexamethasone promotes the reaction [[venetoclax results in increased susceptibility to Simvastatin] which results in decreased cellular metabolic process], in Plasma Cells, Cell Line, Tumor (PMID 37956312)
- EIF2AK3 protein affects the reaction [[venetoclax co-treated with pitavastatin] results in decreased cellular metabolic process], in Plasma Cells, Cell Line, Tumor (PMID 37956312)
- [FTI 277 co-treated with venetoclax] results in decreased cellular metabolic process, in Plasma Cells, Cell Line, Tumor (PMID 37956312)
- [GGTI 298 co-treated with venetoclax] results in decreased cellular metabolic process, in Plasma Cells, Cell Line, Tumor (PMID 37956312)
- hydroquinone inhibits the reaction [venetoclax results in decreased cellular metabolic process], in U937 Cells (PMID 35561756)
- MCL1 protein inhibits the reaction [sepantronium promotes the reaction [venetoclax results in decreased cellular metabolic process]], in K562 Cells (PMID 31837377)
- MCL1 protein inhibits the reaction [venetoclax promotes the reaction [sepantronium results in decreased cellular metabolic process]], in K562 Cells (PMID 31837377)
- Mevalonic Acid inhibits the reaction [[venetoclax co-treated with Simvastatin] results in decreased cellular metabolic process], in Plasma Cells, Cell Line, Tumor (PMID 37956312)
- Mevalonic Acid inhibits the reaction [[venetoclax results in increased susceptibility to Simvastatin] which results in decreased cellular metabolic process], in Plasma Cells, Cell Line, Tumor (PMID 37956312)
- mivebresib promotes the reaction [venetoclax results in decreased cellular metabolic process], in Erythroid Precursor Cells, Tumor Cells, Cultured (PMID 30647404)
- NR3C1 protein affects the reaction [Dexamethasone promotes the reaction [[venetoclax results in increased susceptibility to pitavastatin] which results in decreased cellular metabolic process]], in Plasma Cells, Cell Line, Tumor (PMID 37956312)
- NR3C1 protein affects the reaction [Dexamethasone promotes the reaction [[venetoclax results in increased susceptibility to Simvastatin] which results in decreased cellular metabolic process]], in Plasma Cells, Cell Line, Tumor (PMID 37956312)
- NR3C1 protein affects the reaction [[venetoclax results in increased susceptibility to Dexamethasone] which results in decreased cellular metabolic process], in Plasma Cells, Cell Line, Tumor (PMID 37956312)
- PMAIP1 protein affects the reaction [WEHI-539 inhibits the reaction [hydroquinone inhibits the reaction [venetoclax results in decreased cellular metabolic process]]], in U937 Cells (PMID 35561756)
- PMAIP1 protein affects the reaction [WEHI-539 promotes the reaction [venetoclax results in decreased cellular metabolic process]], in U937 Cells (PMID 35561756)
- sepantronium promotes the reaction [venetoclax results in decreased cellular metabolic process], in K562 Cells (PMID 31837377)
- [Simvastatin co-treated with venetoclax] results in decreased cellular metabolic process, in Plasma Cells, Cell Line, Tumor (PMID 37956312)
- [venetoclax co-treated with 9H-purine-9-propanamine, 6-amino-8-((6-iodo-1,3-benzodioxol-5-yl)thio)-N-(1-methylethyl)-] results in decreased cellular metabolic process, in Leukocytes, Mononuclear, Tumor Cells, Cultured (PMID 37754227)
- [venetoclax co-treated with pitavastatin] results in decreased cellular metabolic process, in Plasma Cells, Tumor Cells, Cultured (PMID 37956312)
- [venetoclax co-treated with pitavastatin] results in decreased cellular metabolic process, in Plasma Cells, Cell Line, Tumor (PMID 37956312)
- venetoclax inhibits the reaction [Arsenic Trioxide results in decreased cellular metabolic process], in Lung, Epithelial Cells, Cell Line, Transformed (PMID 34303041)
- venetoclax promotes the reaction [9H-purine-9-propanamine, 6-amino-8-((6-iodo-1,3-benzodioxol-5-yl)thio)-N-(1-methylethyl)- results in decreased cellular metabolic process], in Blood, Cell Line, Tumor (PMID 37754227)
- venetoclax promotes the reaction [A-1210477 results in decreased cellular metabolic process], in U937 Cells (PMID 35561756)
- venetoclax promotes the reaction [A-1210477 results in decreased cellular metabolic process], in Erythroid Precursor Cells, Tumor Cells, Cultured (PMID 30647404)
- venetoclax promotes the reaction [BTSA1 compound results in decreased cellular metabolic process], in Blood, Cell Line, Tumor (PMID 29017059)
- venetoclax promotes the reaction [Daunorubicin results in decreased cellular metabolic process], in K562 Cells (PMID 34963561)
- venetoclax promotes the reaction [mivebresib results in decreased cellular metabolic process], in Erythroid Precursor Cells, Tumor Cells, Cultured (PMID 30647404)
- venetoclax promotes the reaction [sepantronium results in decreased cellular metabolic process], in K562 Cells (PMID 31837377)
- venetoclax promotes the reaction [Simvastatin results in decreased cellular metabolic process], in Plasma Cells, Cell Line, Tumor (PMID 37956312)
- venetoclax results in decreased cellular metabolic process, in K562 Cells (PMID 31837377, 34963561)
- venetoclax results in decreased cellular metabolic process, in U937 Cells (PMID 35561756)
- venetoclax results in decreased cellular metabolic process, in Erythroid Precursor Cells, Tumor Cells, Cultured (PMID 30647404)
- venetoclax results in decreased cellular metabolic process, in Breast, Cell Line, Tumor (PMID 37760451)
- venetoclax results in decreased cellular metabolic process, in Blood, Cell Line, Tumor (PMID 37754227)
- venetoclax results in decreased cellular metabolic process, in Leukocytes, Mononuclear, Tumor Cells, Cultured (PMID 37754227)
- [venetoclax results in increased susceptibility to Dexamethasone] which results in decreased cellular metabolic process, in Plasma Cells, Cell Line, Tumor (PMID 37956312)
- [venetoclax results in increased susceptibility to pitavastatin] which results in decreased cellular metabolic process, in Plasma Cells, Cell Line, Tumor (PMID 37956312)
- [venetoclax results in increased susceptibility to Simvastatin] which results in decreased cellular metabolic process, in Plasma Cells, Cell Line, Tumor (PMID 37956312)
- WEHI-539 inhibits the reaction [hydroquinone inhibits the reaction [venetoclax results in decreased cellular metabolic process]], in U937 Cells (PMID 35561756)
- WEHI-539 promotes the reaction [venetoclax results in decreased cellular metabolic process], in U937 Cells (PMID 35561756)
- venetoclax results in decreased fat cell differentiation, in Bone Marrow, Mesenchymal Stem Cells, Cells, Cultured (PMID 39531065)
- BIRC5 protein inhibits the reaction [sepantronium promotes the reaction [venetoclax results in increased mitochondrial depolarization]], in K562 Cells, Mitochondria (PMID 31837377)
- MCL1 protein inhibits the reaction [sepantronium promotes the reaction [venetoclax results in increased mitochondrial depolarization]], in K562 Cells, Mitochondria (PMID 31837377)
- sepantronium promotes the reaction [venetoclax results in increased mitochondrial depolarization], in K562 Cells, Mitochondria (PMID 31837377)
- venetoclax results in increased mitochondrial depolarization, in K562 Cells, Mitochondria (PMID 31837377)
- venetoclax results in increased ossification, in Bone Marrow, Mesenchymal Stem Cells, Cells, Cultured (PMID 39531065)
- venetoclax promotes the reaction [duvelisib results in increased positive regulation of apoptotic process], in Cells, Cultured (PMID 28017967)
- 4-(4-fluorophenyl)-2-(4-hydroxyphenyl)-5-(4-pyridyl)imidazole inhibits the reaction [[venetoclax co-treated with WEHI-539 co-treated with hydroquinone] results in increased protein lipidation], in U937 Cells (PMID 35561756)
- 4-(4-fluorophenyl)-2-(4-hydroxyphenyl)-5-(4-pyridyl)imidazole inhibits the reaction [[venetoclax co-treated with WEHI-539] results in increased protein lipidation], in U937 Cells (PMID 35561756)
- Chloroquine inhibits the reaction [[venetoclax co-treated with WEHI-539 co-treated with hydroquinone] results in increased protein lipidation], in U937 Cells (PMID 35561756)
- [venetoclax co-treated with WEHI-539 co-treated with hydroquinone] results in increased protein lipidation, in U937 Cells (PMID 35561756)
- [venetoclax co-treated with WEHI-539] results in increased protein lipidation, in U937 Cells (PMID 35561756)
- [venetoclax co-treated with WEHI-539] affects reactive oxygen species metabolic process, in U937 Cells (PMID 35561756)
- [[venetoclax co-treated with WEHI-539] affects reactive oxygen species metabolic process] which results in increased abundance of Reactive Oxygen Species, in U937 Cells (PMID 35561756)
- [venetoclax co-treated with WEHI-539 co-treated with hydroquinone] affects reactive oxygen species metabolic process, in U937 Cells (PMID 35561756)
- [[venetoclax co-treated with WEHI-539 co-treated with hydroquinone] affects reactive oxygen species metabolic process] which results in increased abundance of Reactive Oxygen Species, in U937 Cells (PMID 35561756)
- venetoclax affects the reaction [Daunorubicin affects regulation of mitochondrial membrane potential], in K562 Cells, Mitochondria (PMID 34963561)
- [WEHI-539 co-treated with venetoclax] affects regulation of mitochondrial membrane potential, in U937 Cells, Mitochondria (PMID 35561756)
- [WEHI-539 co-treated with venetoclax co-treated with hydroquinone] affects regulation of mitochondrial membrane potential, in U937 Cells, Mitochondria (PMID 35561756)
